# Acetyl-CoA acetyltransferase, mitochondrial (gene ACAT1, UniProt Q29RZ0, BMDBP00371)

Organism: Bos taurus
Type: enzyme
EC: 2.3.1.9
General function: Lipid transport and metabolism
Specific function: Plays a major role in ketone body metabolism.

## Reactions
Coenzyme A + Acetoacetyl-CoA => 2 Acetyl-CoA
2 Acetyl-CoA => Acetoacetyl-CoA + Coenzyme A

## Pathways
Butyrate Metabolism (SMP0087185); Fatty Acid Metabolism (SMP0087172); Ketone Body Metabolism (SMP0087202); Lysine Degradation (SMP0087203); Mitochondrial Beta-Oxidation of Short Chain Saturated Fatty Acids (SMP0087265); Propanoate Metabolism (SMP0087248); Pyruvate Metabolism (SMP0087231); Valine, Leucine, and Isoleucine Degradation (SMP0087234)

## Associated metabolites
Potassium; Acetyl-CoA; Acetoacetyl-CoA